Snapshot of the Hepatic Transcriptome: Ad Libitum Alcohol Intake Suppresses Expression of Cholesterol Synthesis Genes in Alcohol-Preferring (P) Rats
A Snapshot of the Hepatic Transcriptome: Ad Libitum Alcohol Intake Suppresses Expression of Cholesterol Synthesis Genes in Alcohol-Preferring (P) Rats. Jonathon D. Klein, et al. PLoS One. 2014;9(12):e110501. PMC4277277, F2

Moderate alcohol consumption decreased expression of 15 genes throughout the cholesterol biosynthesis pathway. Blue circles denote genes with a fold change greater than −1.3, while green denote those less than −1.3. All enzymes (orange arrowheads) produced from these genes catalyzed (green arrows labeled Z) their respective chemical reactions (grey boxes) on their target compounds (purple hexagons). The first compound, Acetyl-CoA, and the last compound, Cholesterol, are denoted by black circles (top and bottom of figure, respectively). The figure also displays the cellular localization of the enzymes: the entire figure is found in the cytoplasm, pink ovals represent peroxisomes (e.g. IDI1), blue ovals are lysosomes (e.g. LSS), and pink stacks represent endoplasmic reticulum (e.g. FDFT1). Srebf1 and Srebf2, transcription factors that activate many of these genes, were both down-regulated (not displayed). Nine of these results were confirmed by qRT-PCR (). Image modified from Thomson Reuter's MetaCore.

Text mining of the figure suggests these Homo sapiens genes: IDI2, HMGCS1, HMGCR, MVK, PMVK, MVD, LSS, SQLE, FDPS, EBP, DHCR7
Text mining of the figure suggests these Mus musculus genes: Idi2, Hmgcs1, Hmgcr, Mvk, Pmvk, Mvd, Lss, Sqle, Fdps, Ebp, Dhcr7
